Organism: Homo sapiens
Source: CollecTRI2
Regulator class: candidate transcription cofactor
Content: signed links from curated resources and from text mining of abstracts (ExTRI2); counts in brackets are statements of an increase or a decrease

Activated targets (50):
- IL6 (interleukin 6): ExTRI2; PMID 21831037
- TNFRSF10B (TNF receptor superfamily member 10b): ExTRI2 (7 up, 0 down); PMID 22848091, 21044953
- FOS (Fos proto-oncogene, AP-1 transcription factor subunit): ExTRI2 (7 up, 0 down); PMID 31018569, 9770464, 10716983, 30361264, 24031026
- BCL2 (BCL2 apoptosis regulator): ExTRI2; PMID 35380709
- PDPK1 (3-phosphoinositide dependent protein kinase 1): ExTRI2 (2 up, 0 down); PMID 10856237
- SOD2 (superoxide dismutase 2): ExTRI2; PMID 21831037
- GATA4 (GATA binding protein 4): ExTRI2; PMID 22227582
- NUP98 (nucleoporin 98 and 96 precursor): ExTRI2; PMID 36508477
- LCP1 (lymphocyte cytosolic protein 1): ExTRI2; PMID 26631483
- ATF4 (activating transcription factor 4): ExTRI2; PMID 33396632, 15109498
- PTK2 (protein tyrosine kinase 2): ExTRI2; PMID 27535706
- PLK1 (polo like kinase 1): ExTRI2; PMID 17452529
- NOTCH4 (notch receptor 4): ExTRI2 (2 up, 0 down); PMID 23593654
- GLI2 (GLI family zinc finger 2): ExTRI2; PMID 23208494
- RET (ret proto-oncogene): ExTRI2; PMID 37059179
- EGR1 (early growth response 1): ExTRI2; PMID 15025565
- MCL1 (MCL1 apoptosis regulator, BCL2 family member): ExTRI2 (2 up, 0 down); PMID 35380709, 23012246
- IL17A (interleukin 17A): ExTRI2; PMID 25368387
- CREB1 (cAMP responsive element binding protein 1): ExTRI2 (4 up, 2 down); PMID 12796492, 23608533, 37149146, 27535706, 36516759, 10716983
- ATF1 (activating transcription factor 1): ExTRI2 (3 up, 0 down); PMID 21098035, 30942462, 24031026
- CD44 (CD44 molecule (IN blood group)): ExTRI2 (2 up, 0 down); PMID 22674792
- CDC25B (cell division cycle 25B): ExTRI2; PMID 17452529
- SLC9A1 (solute carrier family 9 member A1): ExTRI2 (3 up, 0 down); PMID 30377223
- CCNB2 (cyclin B2): ExTRI2; PMID 17452529
- IRF4 (interferon regulatory factor 4): ExTRI2; PMID 25395420
- NUP214 (nucleoporin 214): ExTRI2; PMID 36508477
- AKT1 (AKT serine/threonine kinase 1): ExTRI2 (3 up, 0 down); PMID 15107468
- MEF2C (myocyte enhancer factor 2C): ExTRI2 (3 up, 0 down); PMID 17630987
- ISG15 (ISG15 ubiquitin like modifier): ExTRI2; PMID 36684450
- SNAI2 (snail family transcriptional repressor 2): ExTRI2 (2 up, 0 down); PMID 33053534
- SRC (SRC proto-oncogene, non-receptor tyrosine kinase): ExTRI2; PMID 27535706
- GPLD1 (glycosylphosphatidylinositol specific phospholipase D1): ExTRI2; PMID 18550821
- CCNB1 (cyclin B1): ExTRI2; PMID 17452529
- ESR1 (estrogen receptor 1): ExTRI2 (3 up, 0 down); PMID 32697984, 11432835, 6554916
- STAT3 (signal transducer and activator of transcription 3): ExTRI2 (2 up, 0 down); PMID 12562765, 27535706
- SOX8 (SRY-box transcription factor 8): ExTRI2 (7 up, 0 down); PMID 36775476, 34373588
- EPHA2 (EPH receptor A2): ExTRI2; PMID 27132626, 37059179
- ELK1 (ETS transcription factor ELK1): ExTRI2; PMID 10716983
- NFATC4 (nuclear factor of activated T cells 4): ExTRI2; PMID 17213202
- PTGS2 (prostaglandin-endoperoxide synthase 2): ExTRI2 (3 up, 0 down); PMID 15738002, 28409880
- GPT2 (glutamic--pyruvic transaminase 2): ExTRI2; PMID 27321283
- KLK3 (kallikrein related peptidase 3): ExTRI2 (3 up, 0 down); PMID 15833840
- IFNG (interferon gamma): ExTRI2 (2 up, 0 down); PMID 29133416
- EIF2AK2 (eukaryotic translation initiation factor 2 alpha kinase 2): ExTRI2 (3 up, 0 down); PMID 17404396, 19129453, 21385567
- CCND1 (cyclin D1): ExTRI2 (5 up, 0 down); PMID 36210843, 18775331, 21831037, 23329845
- DDIT3 (DNA damage inducible transcript 3): ExTRI2; PMID 21044953
- FSCN1 (fascin actin-bundling protein 1): ExTRI2; PMID 27535706
- PLD1 (phospholipase D1): ExTRI2 (2 up, 0 down); PMID 18550821, 24336713, 20074053
- MXD1 (MAX dimerization protein 1): ExTRI2; PMID 26112905
- MYC (MYC proto-oncogene, bHLH transcription factor): ExTRI2 (2 up, 0 down); PMID 25395420, 35328342, 23012246

Repressed targets (16):
- HSF1 (heat shock transcription factor 1): ExTRI2 (0 up, 2 down); PMID 11189448
- YBX1 (Y-box binding protein 1): ExTRI2 (2 up, 1 down); PMID 19036157, 37149146, 20844753
- CD247 (CD247 molecule): ExTRI2; PMID 29563609
- HTR2A (5-hydroxytryptamine receptor 2A): ExTRI2 (0 up, 2 down); PMID 19103592, 20136148
- GSK3B (glycogen synthase kinase 3 beta): ExTRI2; PMID 24055036
- RUNX2 (RUNX family transcription factor 2): ExTRI2 (1 up, 1 down); PMID 29308510
- GRIA2 (glutamate ionotropic receptor AMPA type subunit 2): ExTRI2 (0 up, 3 down); PMID 23389038, 21116650
- BMP2 (bone morphogenetic protein 2): ExTRI2 (1 up, 1 down); PMID 29308510
- CASP3 (caspase 3): ExTRI2 (1 up, 1 down); PMID 15107468, 24055036
- ADGRE1 (adhesion G protein-coupled receptor E1): ExTRI2; PMID 29563609
- MAP3K5 (mitogen-activated protein kinase kinase kinase 5): ExTRI2 (0 up, 2 down); PMID 23608533
- MAPK1 (mitogen-activated protein kinase 1): ExTRI2; PMID 35694820
- PGR (progesterone receptor): ExTRI2; PMID 27852068
- CRBN (cereblon): ExTRI2; PMID 35380709
- EPHB1 (EPH receptor B1): ExTRI2 (0 up, 2 down); PMID 17663748
- BGLAP (bone gamma-carboxyglutamate protein): ExTRI2 (1 up, 1 down); PMID 29308510

Targets with no sign in the literature, given a positive sign by the database's default rules (21):
- CASP8 (caspase 8): ExTRI2; PMID 21183680
- CDH1 (cadherin 1): ExTRI2; PMID 26253302
- CDH2 (cadherin 2): ExTRI2; PMID 26253302
- CKAP2 (cytoskeleton associated protein 2): ExTRI2; PMID 25189355
- DLG3 (discs large MAGUK scaffold protein 3): ExTRI2; PMID 10644430
- FGFR1 (fibroblast growth factor receptor 1): ExTRI2; PMID 24141780
- FGFR2 (fibroblast growth factor receptor 2): ExTRI2; PMID 27476168
- ING3 (inhibitor of growth family member 3): ExTRI2; PMID 25189355, 23608533
- JUN (Jun proto-oncogene, AP-1 transcription factor subunit): ExTRI2; PMID 24031026
- KRT16 (keratin 16): ExTRI2; PMID 35022570
- LY6D (lymphocyte antigen 6 family member D): ExTRI2; PMID 35022570
- MTOR (mechanistic target of rapamycin kinase): ExTRI2; PMID 35328342
- NLRP1 (NLR family pyrin domain containing 1): ExTRI2; PMID 33396632
- PEA15 (proliferation and apoptosis adaptor protein 15): ExTRI2; PMID 12796492
- PSAT1 (phosphoserine aminotransferase 1): ExTRI2; PMID 33574926
- PTK6 (protein tyrosine kinase 6): ExTRI2; PMID 23608533, 25189355
- SLC9A3 (solute carrier family 9 member A3): ExTRI2; PMID 25855080, 25972453
- SNAI1 (snail family transcriptional repressor 1): ExTRI2; PMID 26253302
- STK33 (serine/threonine kinase 33): ExTRI2; PMID 35328342
- TP53 (tumor protein p53): ExTRI2; PMID 15867353
- VIM (vimentin): ExTRI2; PMID 26253302

Regulator: RPS6KA3 (ribosomal protein S6 kinase A3)
